# Zolmitriptan
KEGG compound C07218
Also called: 311C90

Properties
- Formula: C16H21N3O2
- Exact mass: 287.1634
- Mol weight: 287.36

Comment
- Same as: D00415

Cross-references
- CAS: 139264-17-8
- PubChem: 9427
- ChEBI: 10124
- J-GLOBAL: J694.097H
